L-isoleucine biosynthesis in Chlorobium chlorochromatii (strain CaD3)

Class: Amino-acid biosynthesis

Sub-pathway: L-isoleucine from 2-oxobutanoate
Step 2 of 4: Ketol-acid reductoisomerase (NADP(+)), gene ilvC (Cag_1902), UniProt Q3APC3, EC 1.1.1.86
  (2R)-2,3-dihydroxy-3-methylbutanoate + NADP(+) = (2S)-2-acetolactate + NADPH + H(+) [RHEA:22068]
  (2R,3R)-2,3-dihydroxy-3-methylpentanoate + NADP(+) = (S)-2-ethyl-2-hydroxy-3-oxobutanoate + NADPH + H(+) [RHEA:13493]
  Cofactors: Mg(2+)
  Evidence for the pathway: by sequence model
Step 3 of 4: Dihydroxy-acid dehydratase, gene ilvD (Cag_1906), UniProt Q3APB9, EC 4.2.1.9
  (2R)-2,3-dihydroxy-3-methylbutanoate => 3-methyl-2-oxobutanoate + H2O [RHEA:24809]
  (2R,3R)-2,3-dihydroxy-3-methylpentanoate => (S)-3-methyl-2-oxopentanoate + H2O [RHEA:27694]
  Cofactors: [2Fe-2S] cluster, Mg(2+)
  Function: Functions in the biosynthesis of branched-chain amino acids. Catalyzes the dehydration of (2R,3R)-2,3-dihydroxy-3-methylpentanoate (2,3-dihydroxy-3-methylvalerate) into 2-oxo-3-methylpentanoate (2-oxo-3-methylvalerate) and of (2R)-2,3-dihydroxy-3-methylbutanoate (2,3-dihydroxyisovalerate) into 2-oxo-3-methylbutanoate (2-oxoisovalerate), the penultimate precursor to L-isoleucine and L-valine, respectively.
  Evidence for the pathway: by sequence model
